L-homocysteine biosynthesis in Coxiella burnetii (strain RSA 493 / Nine Mile phase I)

Class: Amino-acid biosynthesis

Sub-pathway: L-homocysteine from S-adenosyl-L-homocysteine
Step 1 of 1: Adenosylhomocysteinase, gene ahcY (CBU_2031), UniProt Q83A77, EC 3.13.2.1
  S-adenosyl-L-homocysteine + H2O = L-homocysteine + adenosine [RHEA:21708]
  Cofactors: NAD(+)
  Location: Cytoplasm
  Function: May play a key role in the regulation of the intracellular concentration of adenosylhomocysteine.
  Evidence for the pathway: by sequence model
